Organism: Homo sapiens

Ligands in cell-cell communication lists:
EPO (Erythropoietin): listed by ConnectomeDB2025, LIANA consensus, connectomeDB2020; secreted ligand; PMID 28769759, 37168680

Receptor: CRLF3
Protein name: Cytokine receptor-like factor 3